Pathway figure: Current translational potential and underlying molecular mechanisms of necroptosis
Paper: Current translational potential and underlying molecular mechanisms of necroptosis. Tamás Molnár, et al. Cell Death Dis. 2019 Nov;10(11):860. PMC6851151, F1
Candidate Homo sapiens genes, from OCR of the figure and alias matching: IFNR, RIPK3, MLKL

Caption: Various extra - or intracellular signals activates the RIPK3 protein directly or through RIPK1. RIPK3-mediated phosphorylation induces MLKL membrane translocation and consequently, ion influx results in necroptosis. Survival signals through upregulation of IAPs or activation of TAK1 kinase pathway blocks RIPK1-induced signaling and protects cells from unwanted necroptosis. Caspase-8-mediated cleavage of pro-necroptotic RIPK1 and RIPK3 ensures the dominance of immunologically silent apoptosis to immune stimulant necroptosis
